GGCT (Homo sapiens): relations recorded in KEGG
Pathway Commons derived these pairs by rule from the database's reactions. Any PMIDs belong to those reactions, and may not test the pair.

GGCT catalyses a step that precedes the step catalysed by CARS2; GOT2; NFS1 [PMID 17932939, 18515354, 18650437]; PPCS [PMID 11923312, 12906824, 17932939, 18515354].